Caption: The biosynthetic pathway of amycolamycins A and B [].
Paper: Secondary Metabolites of the Genus Amycolatopsis: Structures, Bioactivities and Biosynthesis. Zhiqiang Song, et al. Molecules. 2021 Apr;26(7):1884. PMC8037709, F12
Pathway figure: Biosynthetic pathway of amycolamycins A and B
